MNXR155947: Photon energy loss (heat/fluorescence)

Reaction: Photon energy loss (heat/fluorescence) [side 1] = Photon energy loss (heat/fluorescence) [side 2]
Mass and charge balanced. Transport between compartments.
Compounds:
- Photon energy loss (heat/fluorescence) (MNXM1093977; biggM:pho_loss)

The same reaction in each source database:
- BiGG DM_pho_loss_c (Photon energy loss (heat/fluorescence)): Photon energy loss (heat/fluorescence) [model boundary] = Photon energy loss (heat/fluorescence) [cytosol]
